Organism: Mus musculus
Source: miRTarBase
Content: experimentally tested microRNA to target interactions; genes are those of the organism named

Weak evidence from HITS-CLIP聽, PMID 24038734 (1):
- Fam120c (family with sequence similarity 120, member C)

microRNA: hsa-miR-516a-5p
